One subsystem of iRM23NL: Genome-scale metabolic model of Rothia mucilaginosa DSM20746 (BioModels MODEL2310240001), a genome-scale metabolic model of Rothia mucilaginosa ATCC 25296: 1 reaction and 1 gene.

reaction | equation | compartment | EC | gene rule | PMID
Tyrosine transaminase | 2-Oxoglutarate + L-Tyrosine <-> 3-(4-Hydroxyphenyl)pyruvate + L-Glutamate | cytosol | 2.6.1.1, 2.6.1.5, 2.6.1.57, 2.6.1.9 | ROTMU0001_RS04385 | -

Subsystem: Novobiocin biosynthesis